iYL1228: Urea Cycle
Organism: Klebsiella pneumoniae subsp. pneumoniae MGH 78578
1 reaction and 3 genes.

- H2O + 2 H+ + Urea CH4N2O -> CO2 + 2 Ammonium in the cytosol. Urease (EC 3.5.1.5), encoded by KPN_03466 and KPN_03467 and KPN_03465.

Genes: KPN_03466, KPN_03467, KPN_03465